Amphotericin B Drug Metabolism Action Pathway (PW144793)

Organism: Homo sapiens
Category: Drug Action

Compounds and other labels in the diagram
Amphotericin B